Transport systems of one family in the Transporter Classification Database (Vesicle Fusion Pores).

The SNARE fusion complex, fusing neurotransmitter vesicles with the presynaptic membrane. Ca2+ acts on the synaptic vesicle synaptotagmin1 (synaptotagmin I; SytI, Syt1, SSVP65, SYT) to trigger rapid exocytosis (Chapman, 2008). Syt1 is a major Ca2+ sensor for fast neurotransmitter release. It contains tandem Ca2+-binding C2 domains (C2AB), a single transmembrane α-helix and a highly charged 60-residue- long linker in between. The linker region of Syt1 is essential for its two signature functions: Ca2+-independent vesicle docking and Ca2+-dependent fusion pore opening. The linker contains the basic-amino acid-rich N-terminal region and the acidic amino acid-rich C-terminal region (Lai et al. 2013). The intrinsically disordered region between Syt I's transmembrane helix and the first C2 domain interats with vesicular lipids and modulates Ca2+ binding to C2 (Fealey et al. 2016). t-SNARE and v-SNARE interact in their C-terminal TMSs to promote pore opening (Wu et al. 2016). Both sides of a trans-SNARE complex can drive pore opening suggesting an indentation model in which multiple SNARE C-termini cooperate in opening the fusion pore by locally deforming the inner leaflets (D'Agostino et al. 2016). The TMSs of SNARE proteins regulate the fusion process (Wu et al. 2017). The cysteine-rich domain of SNAP-23 regulates its membrane association and exocytosis from mast cells (Agarwal et al. 2019). Snc1 is trafficked between the endosomal system and the Golgi apparatus via multiple pathways, providing evidence for protein quality control surveillance of a SNARE protein in the endo-vacuolar system (Ma and Burd 2019). MemDis is a novel prediction method, utilizing a convolutional neural network and long short-term memory networks for predicting disordered regions in transmembrane proteins (Dobson and Tusnády 2021). Curcuminoids (bisdemethoxycurcumin and curcumin) modulate the release of neurotransmitters during exocytosis (Li et al. 2016). Oxidative stress-induced inhibition of VAMP8 trafficking to lysosomes is associated with the development of neurodegenerative diseases due to blocked autophagosome-lysosome fusion (Ohnishi et al. 2022). Calcium (Ca2+) plays a critical role in triggering all three primary modes of neurotransmitter release (synchronous, asynchronous, and spontaneous). Synaptotagmin1, a protein with two C2 domains, is the first isoform of the synaptotagmin family that was identified and demonstrated as the primary Ca2+ sensor for synchronous neurotransmitter release (Zhou 2023). Other isoforms of the synaptotagmin family as well as other C2 proteins such as members of the double C2 domain protein family were found to act as Ca2+ sensors for different modes of neurotransmitter release. A new model, release-of-inhibition, for the initiation of Ca2+-triggered synchronous neurotransmitter release has been proposed. Synaptotagmin1 binds Ca2+ via its two C2 domains and relieves a primed pre-fusion machinery. Before Ca2+ triggering, synaptotagmin1 interacts Ca2+ independently with partially zippered SNARE complexes, the plasma membrane, phospholipids, and other components to form a primed pre-fusion state that is ready for fast release. However, membrane fusion is inhibited until the arrival of Ca2+ reorients the Ca2+-binding loops of the C2 domain to perturb the lipid bilayers, help bridge the membranes, and/or induce membrane curvatures, which serves as a power stroke to activate fusion (Zhou 2023). Synaptobrevin2 (Syb2) monomers and dimers differentially engage in regulating the trans-SNARE assembly during membrane fusion. The differential recruitment of two syb2 structures at the membrane fusion site has consequences in regulating individual nascent fusion pore properties. A few syb2 transmembrane domain residues control monomer/dimer conversion. Thus, syb2 monomers and dimers are differentially recruited at the release sites for regulating membrane fusion events (Patil et al. 2024).
Example: The ten component SNARE fusion complex of Homo sapiens, fusing neurotransmitter vesicles with the presynaptic membrane. [Animals]
Proteins: SNAP23 (O00161) - Synaptosomal-associated protein 23 - Homo sapiens (Human) - Cell membrane / Peripheral membrane protein; SNAPIN (O95295) - SNARE-associated protein Snapin - Homo sapiens (Human) - Cytoplasm / Peripheral membrane protein / Cytoplasmic side; VAMP1 (P23763) - Vesicle-associated membrane protein 1 - Homo sapiens (Human) - 1 TMS; NSF (P46459) - Vesicle-fusing ATPase - Homo sapiens (Human) - Cytoplasm; SNAP25 (P60880) - Synaptosomal-associated protein 25 - Homo sapiens (Human); VAMP2 (P63027) - Vesicle-associated membrane protein 2 - Homo sapiens (Human) - 1 TMS - Cytoplasmic vesicle / Single-pass type IV membrane protein; STX4 (Q12846) - Syntaxin-4 - Homo sapiens (Human) - 1 TMS - Cell membrane / Single-pass type IV membrane protein; STX1A (Q16623) - Syntaxin-1A - Homo sapiens (Human) - 1 TMS - Secreted; VAMP8 (Q9BV40) - Vesicle-associated membrane protein 8 - Homo sapiens (Human) - 1 TMS - Membrane / Single-pass type IV membrane protein; SYT1 (P21579) - Synaptotagmin-1 - Homo sapiens (Human) - 2 TMS
Structures: 1KIL, 1XTG, 3FIE, 3FII, 1NHL, 3ZUS, 2K45, 2K4A, 2K8M, 2KI6, 2LHA, 2N1T, 2R83, 3F00, 3F01, 3F04, 3F05, 4ISQ, 4V11, 3DDA, 3DDB, 3RK2, 3RK3, 3RL0, 3ZUR, 4WY4, 3hd7, 6G5F, 6G5K, 6QNS, 6TZ3, 6U41, 6U4U, 6U4W, 5W7I, 5W7J, 6JLH, 7BV6
OMIM: 600322, 186590, 185880, 185881, 602534, 186591, 603177, 607007, 601633
PMIDs: 8112622, 8056350, 8760387, 14702039, 11780052, 15489334, 18375205, 11832227, 7622072, 9311751, 11977160, 9003414, 9177791, 12853948, 10644452, 12130530, 15459722, 15822905, 1976629, 9658161, 17974005, 16541075, 7835332, 10932255, 8663154, 9070898, 11354632, 12665801, 18187866, 18691976, 18669648, 19413330, 8206394, 10080545, 10508479, 19534553, 9614193, 15815621, 10195194, 16710414, 12659861, 15102850, 16213214, 17287340, 19690332, 16625196

Yeast vacuolar snare complex including the vesicle-associated membrane protein 2 (Snc2p; 115aas; 1-C-terminal TMS) (Chernomordik et al., 2005), the vacuole morphogenesis protein, Vam3 (PTH1) of 283 aas, the vacuolar v-snare, Nyv1 of 253 aas, and the t-snare, Vti1 of 217 aas. Considering these last three proteins, SNARE TMSs serve as non-specific membrane anchors in vacuole fusion, but fusion requires the SNARE complexes in the plasma and vacuolar membranes. Lipid-anchored Vti1 was fully active, lipid-anchored Nyv1 (R-SNARE) permitted the fusion reaction to proceed up to hemifusion, but lipid-anchored Vam3 interfered with fusion before hemifusion. Vam7 (a soluble SNARE; 316 aas) and Sec18 (758 aas) remodel SNARE compexes to allow lipd-anchored R-SNARE (NYV1, 253 aas), acting with Q-SNARE (VTS1; 523 aas), to support vacuole fusion (Jun et al. 2007).Thus, these proteins have non-specific membrane anchors, but each of these proteins makes different contributions to the hemifusion intermediate and opening of the fusion pore (Semenov et al. 2014). The 181-198 region of Qa-snare, immediately upstream of the SNARE heptad-repeat domain, is required for normal fusion activity with HOPS. This region is needed for normal SNARE complex assembly (Song and Wickner 2017). Sec17 and Sec18 act twice in the fusion cycle, binding to trans-SNARE complexes to accelerate fusion, and then to hydrolyze ATP to disassemble cis-SNARE complexes (Song et al. 2017). Fusion with wild-type SNARE domains is controlled by juxtamembrane domains, transmembrane anchors, and Sec17 (Orr et al. 2022).
Example: The vacuolar snare complex of Saccharomyces cerevisiae [Yeast]
Substrates: neurotransmitter
Proteins: SNC2 (P33328) - Synaptobrevin homolog 2 - Saccharomyces cerevisiae (strain ATCC 204508 / S288c) (Baker's yeast); VAM3 (Q12241) - Syntaxin VAM3 - Saccharomyces cerevisiae (strain ATCC 204508 / S288c) (Baker's yeast); NYV1 (Q12255) - Vacuolar v-SNARE NYV1 - Saccharomyces cerevisiae (strain ATCC 204508 / S288c) (Baker's yeast); VTI1 (Q04338) - t-SNARE VTI1 - Saccharomyces cerevisiae (strain ATCC 204508 / S288c) (Baker's yeast); SEC18 (P18759) - Vesicular-fusion protein SEC18 - Saccharomyces cerevisiae (strain ATCC 204508 / S288c) (Baker's yeast); VAM7 (P32912) - Vacuolar morphogenesis protein 7 - Saccharomyces cerevisiae (strain ATCC 204508 / S288c) (Baker's yeast); VTS1 (Q08831) - RNA-binding protein VTS1 - Saccharomyces cerevisiae (strain ATCC 204508 / S288c) (Baker's yeast); SEC17 (P32602) - Alpha-soluble NSF attachment protein - Saccharomyces cerevisiae (strain ATCC 204508 / S288c) (Baker's yeast)
Structures: 3ONJ, 3ONL, 1HS7, 2FZ0, 1CR5, 1QQE, 1KMD, 2B6G, 2D3D, 2ES6, 2ESE, 2F8K, 2FE9
PMIDs: 8374953, 8896263, 9169874, 14562106, 12872131, 15973437, 16751107, 17287358, 18407956

The worm SNARE complex and it's regulators for vesicle neurotransmetter and neuropeptide release (Gracheva et al. 2007). The core SNARE complex consists of Syntaxin, SNAP and Synaptobrevin and mediates the synaptic vesicle cycle (Rathore et al. 2010). Synaptotagmin I is a Ca2+ sensor triggering vesicle fusion (Yu et al. 2013). Regulators include Snapin dimers (Yu et al. 2013), Complexin, a presynaptic protein that interacts with the SNARE complex (the C-terminal domain binds lipids to inhibit exocytosis) (Hobson et al. 2011; Wragg et al. 2013), Unc-18, which binds syntaxin and regluates synaptic vesicle (neurotransmitter) docking (Graham et al. 2011), Unc13 which also regulates docking of the synaptic vesicles to the plasma membrane by interacting with syntaxin, CAPS or Unc31, a Ca2+-activated protein for secretion that is required for dense core vesicle docking for neuropeptide release (Lin et al. 2010), and Tomosyn or Tom-1, a negative regluator of both neurotransmitter and neuropeptide release (Gracheva et al. 2007).
Example: Synaptic vesicle fusion apparatus of Caenorhabditis elegans [Animals]
Substrates: neurotransmitter
Proteins: unc-64 (O16000) - Syntaxin-1A homolog - Caenorhabditis elegans - 1 TMS - Membrane / Single-pass type IV membrane protein; snap-29 (P83351) - Soluble NSF attachment protein 29 - Caenorhabditis elegans - Cell junction; snb-1 (O02495) - Synaptobrevin-1 - Caenorhabditis elegans - 1 TMS - Cytoplasmic vesicle / Single-pass type IV membrane protein; O01596 - Protein FERL-1 - Caenorhabditis elegans; snt-1 (P34693) - Synaptotagmin-1 - Caenorhabditis elegans - 2 TMS - Cytoplasmic vesicle / Single-pass membrane protein; snpn-1 (O44445) - SNAPIN protein homolog - Caenorhabditis elegans; cpx-1 (Q9GUM7) - Putative complexin-1 - Caenorhabditis elegans - Cytoplasm; unc-18 (P34815) - Acetylcholine regulator unc-18 - Caenorhabditis elegans - 2 TMS; unc-13 (P27715) - Phorbol ester/diacylglycerol-binding protein unc-13 - Caenorhabditis elegans; unc-31 (Q23658) - Calcium-dependent secretion activator - Caenorhabditis elegans - 1 TMS - Cytoplasmic vesicle membrane; tom-1 (Q49HI3) - Protein TOM-1, isoform a - Caenorhabditis elegans - 2 TMS; STXBP1 (P61764) - Syntaxin-binding protein 1 - Homo sapiens (Human)

The mouse synaptobrevin 2 (syb2)/VAMP2/Syntaxin (Syx)/SNAP-25 complex is involved in vesicle fusion pore formation (Chang et al. 2015). The synaptobrevin juxtamembrane regions plus the TMS may catalyze pore formation by forming a membrane-spanning complex that increases curvature stress at the circumference of the hemifused diaphragm of the prepore intermediate state (Tarafdar et al. 2015). The TMS of VAMP2 plays a critical role in membrane fusion, and the structural mobility provided by the central small amino acids is crucial for exocytosis by influencing the molecular re-arrangements of the lipid membrane that are necessary for fusion pore opening and expansion (Hastoy et al. 2017). SNARE TMSs may function as parts of the fusion pores during Ca2+-triggered exocytosis for release of both neurotransmitters and hormones (Chiang et al. 2018). The intracellular periodontal pathogen, P. gingivalis, exploits a recycling pathway involving VAMP2 to exit from infected cells (Takeuchi et al. 2016). VAMP2 can bind to different sets of lipids in different organellar-mimicking membranes. Considering that the cellular trafficking pathway of most eukaryotic integral membrane proteins involves residence in multiple organellar membranes, this study highlights how the lipid-specificity of the same integral membrane protein may change depending on the membrane context (Panda et al. 2023).
Example: Fusion pore forming subunits of Mus musculus Synaptobrevin-2 (Syb2; Vamp2) of 116 aas and one C-terminal TMS Syntaxin (SyxB) of 236 aas and one C-terminal TMS Synaptosomal-associated portein, Snap-25 of 206 aa and 0 TM [Animals]
Substrates: ATP, molecule, neurotransmitter
Proteins: Vamp2 (P63044) - Vesicle-associated membrane protein 2 - Mus musculus (Mouse); Stx8 (O88983) - Syntaxin-8 - Mus musculus (Mouse); Snap25 (P60879) - Synaptosomal-associated protein 25 - Mus musculus (Mouse)
Structures: 2kog, 3hd7

The RABGET1 (RABEX5) - STX6-VAMP3-VTI1B complex mediates fusion between recycling endosomes and Streptococcus (GAS)-containing autophagosome-like vacuoles (Nozawa et al. 2017). Macroautophagy/autophagy plays a critical role in immunity by directly degrading invading pathogens such as Group A Streptococcus (GAS), through a process that has been named xenophagy. Autophagic vacuoles directed against GAS, termed GAS-containing autophagosome-like vacuoles (GcAVs), use recycling endosomes (REs) as a membrane source. This complex mediates fusion between GcAVs and REs. STX6 (syntaxin 6) is recruited to GcAVs and forms a complex with VTI1B and VAMP3 to regulate the GcAV-RE fusion that is required for xenophagy. STX6 targets the GcAV membrane through its tyrosine-based sorting motif and transmembrane domain, and localizes to TFRC (transferrin receptor)-positive punctate structures on GcAVs through its H2 SNARE domain. STX6 is required for the fusion between GcAVs and REs to promote clearance of intracellular GAS by autophagy. VAMP3 and VTI1B interact with STX6 which become localized on the TFRC-positive puncta on GcAVs for RE-GcAV fusion. Knockout of RABGEF1 impairs the RE-GcAV fusion and STX6-VAMP3 interaction. Thus, RABGEF1 mediates RE fusion with GcAVs through the STX6-VAMP3-VTI1B complex. Oligodendroglial macroautophagy has been reported to be essential for myelin sheath turnover to prevent neurodegeneration and death (Aber et al. 2022).
Example: FABGET1 - STX6-VAMP3-VTI1B complex of Homo sapiens FABGET1 (Q9UJ41) of 708 aas and 0 TMSs Stx6 (O43752) of 255 aas and 1 C-terminal TMS VTI1B (Q9UEU0) of 232 aas and 1 C-terminal TMS VAM3 (VAMP3; Q15836) of 100 aas and 1 C-terminal TMS
Proteins: RABGEF1 (Q9UJ41) - Rab5 GDP/GTP exchange factor - Homo sapiens (Human) - 1 TMS; STX6 (O43752) - Syntaxin-6 - Homo sapiens (Human) - 1 TMS - Golgi apparatus membrane / Single-pass type IV membrane protein; VTI1B (Q9UEU0) - Vesicle transport through interaction with t-SNAREs homolog 1B - Homo sapiens (Human) - 1 TMS; VAMP3 (Q15836) - Vesicle-associated membrane protein 3 - Homo sapiens (Human) - 1 TMS
Structures: 2NPS, 4J2C, 2V8S, 1TXU, 2C7M, 2C7N, 2OT3, 4N3X, 4N3Y, 4N3Z, 4Q9U

Dysferlin/Caveolin 3/MG53 (TRIM72) complex. Mediates vesicle fusion and membrane repair in muscle cells (Fuson et al. 2014). Dysferlin (DysF; Fer1L1) belongs to the Ferlin family. A deficiency of dysferlin, which binds lipids in a Ca2+-dependent process, causes vesicle accumulation near membrane lesions (Roostalu and Strähle 2012). The C2 domains of dysferlin plays roles in membrane localization, Ca2+ signaling and sarcolemmal repair (Muriel et al. 2022). Dysferlin, a transmembrane protein containing 7 C2 domains, C2A through C2G, concentrates in transverse tubules of skeletal muscle, where it stabilizes voltage-induced Ca2+ transients and participates in sarcolemmal membrane repair. Each of dysferlin's C2 domains except C2B regulate Ca(2+) signaling (Muriel et al. 2022).
Example: Dysferlin (DysF; Fer1L1)/Caveolin 3/MG53 (TRIM72) complex of Homo sapiens. Dysferlin (2080 aas; O75923) Caveolin 3 (151 aas; P56539) MG53 (477 aas; Q6ZMU5) [Animals]
Substrates: neurotransmitter
Proteins: DYSF (O75923) - Dysferlin - Homo sapiens (Human); CAV3 (P56539) - Caveolin-3 - Homo sapiens (Human) - 2 TMS - Golgi apparatus membrane / Peripheral membrane protein; TRIM72 (Q6ZMU5) - Tripartite motif-containing protein 72 - Homo sapiens (Human) - Cell membrane
Structures: 4CAH, 4CAI, 4IHB, 4IQH, 3KB5

Myoferlin, MyoF, of 2016 aas and one C-terminal TMS, and possibly another near the N-terminus. It is a calcium/phospholipid-binding protein that plays a role in the plasmalemma repair mechanism of endothelial cells that permits rapid resealing of membranes disrupted by mechanical stress. It is also involved in endocytic recycling and pivotal physiological functions related to numerous cell membranes, such as the endocytosis cycle, vesicle trafficking, membrane repair, membrane receptor recycling, and protein secretion. MyoF is overexpressed in a variety of cancers (Dong et al. 2019; Gu et al. 2020). HBZ of the complex retrovirus, human T-cell leukemia virus type 1 (HTLV-1), upregulates myoferlin expression to facilitate HTLV-1 infection. Myoferlin functions in membrane fusion and repair as well as vesicle transport (Polakowski et al. 2023).
Example: Myoferlin of Homo sapiens
Protein: MYOF (Q9NZM1) - Myoferlin - Homo sapiens (Human)
Structures: 2DMH, 2K2O, 6EEL

E3 ubiquitin-protein ligase, Tripartite motif 11, TRIM11, of 468 aas and possibly 1 C-terminal TMS. It disaggregates and degrades misfolded tauIn Alzheimer's disease and other taupathies, tau protein misfolds and forms oligomers, which clump together to form filamentious aggregates. TRIM11 breaks up these aggregates and facilitates the proteasomal degradation of misfolded tau (Noble and Hanger 2023). TRIM11 is down regulated in Alzheimer's disease, and up-regulation helps to reverse the symptoms of Alzheimer's diseease. Upon overexpression, TRIM11 reduces HIV-1 and murine leukemia virus infectivity by suppressing viral gene expression (Uchil et al. 2008).
Example: TRIM11 of Homo sapiens
Protein: TRIM72 (Q6ZMU5) - Tripartite motif-containing protein 72 - Homo sapiens (Human) - Cell membrane
Structures: 3KB5

Otoferlin, OTOF, of 1997 aas. It is a key calcium ion sensor involved in the Ca2+-triggered synaptic vesicle-plasma membrane fusion and in the control of neurotransmitter release at these output synapses. It interacts in a calcium-dependent manner to the presynaptic SNARE proteins at ribbon synapses of cochlear inner hair cells (IHCs) to trigger exocytosis of neurotransmitter. It is also essential to synaptic exocytosis in immature outer hair cells (OHCs) and may also play a role within the recycling of endosomes (Ford et al. 2023).
Example: OTOF of Homo sapiens
Protein: OTOF (Q9HC10) - Otoferlin - Homo sapiens (Human)

Synaptobrevin homolog YKT6 of 198 aas and possibly one N-terminal TMS. It is a vesicular soluble NSF attachment protein receptor (v-SNARE) mediating vesicle docking and fusion to a specific acceptor cellular compartment. It functions in endoplasmic reticulum to Golgi transport, and is part of a SNARE complex composed of GOSR1, GOSR2 and STX5. It functions in early/recycling endosome to TGN transport as part of a SNARE complex composed of BET1L, GOSR1 and STX5 (Tai et al. 2004). It has S-palmitoyl transferase activity and is prenylated (McNew et al. 1997). Double prenylation of Ykt6 is required for lysosomal hydrolase trafficking (Sakata et al. 2021).
Example: Ykt6 of Homo sapiens
Protein: YKT6 (O15498) - Synaptobrevin homolog YKT6 - Homo sapiens (Human) - Cytoplasm

Vesicle-associated membrane protein 7, VAMP7, of 220 aas and 2 TMSs, N- and C-terminal. It is involved in the targeting and/or fusion of transport vesicles to their target membrane during transport of proteins from the early endosome to the lysosome. Iy is required for heterotypic fusion of late endosomes with lysosomes and homotypic lysosomal fusion. Required for calcium regulated lysosomal exocytosis, and involved in the export of chylomicrons from the endoplasmic reticulum to the cis Golgi. Required for exocytosis of mediators during eosinophil and neutrophil degranulation, and target cell killing by natural killer cells. Required for focal exocytosis of late endocytic vesicles during phagosome formation (Braun et al. 2004). VAMP7j is a splice variant of human VAMP7 that modulates neurite outgrowth by regulating L1CAM transport to the plasma membrane (Gasparotto et al. 2023).
Example: VAMP7 of Mus muculus
Protein: Vamp7 (P70280) - Vesicle-associated membrane protein 7 - Mus musculus (Mouse) - 1 TMS - Cytoplasmic vesicle / Single-pass type IV membrane protein

Name of this entry: The Synaptosomal Vesicle Fusion Pore (SVF-Pore) Family (TC 1.F.1).